20-hydroxy-(5Z,8Z,11Z,14Z)-eicosatetraenoate + UDP-alpha-D-glucuronate = 20-O-(beta-D-glucuronosyl)-(5Z,8Z,11Z,14Z)-eicosatetraenoate + UDP + H(+)
Rhea reaction RHEA:79927

Participants:
- 20-hydroxy-(5Z,8Z,11Z,14Z)-eicosatetraenoate [20-HETE(1−)]: CHEBI:76624; formula C20H31O3, charge -1; SMILES O=C([O-])CCC/C=C\C/C=C\C/C=C\C/C=C\CCCCCO
- UDP-alpha-D-glucuronate [UDP-α-D-glucuronate(3−)]: CHEBI:58052; formula C15H19N2O18P2, charge -3; SMILES O=C([O-])[C@H]1O[C@H](OP(=O)([O-])OP(=O)([O-])OC[C@H]2O[C@@H](n3ccc(=O)[nH]c3=O)[C@H](O)[C@@H]2O)[C@H](O)[C@@H](O)[C@@H]1O
- 20-O-(beta-D-glucuronosyl)-(5Z,8Z,11Z,14Z)-eicosatetraenoate [20-O-(β-D-glucuronosyl)-(5Z,8Z,11Z,14Z)-eicosatetraenoate(2−)]: CHEBI:231328; formula C26H38O9, charge -2; SMILES O=C([O-])CCC/C=C\C/C=C\C/C=C\C/C=C\CCCCCO[C@@H]1O[C@H](C(=O)[O-])[C@@H](O)[C@H](O)[C@H]1O
- UDP [UDP(3−)]: CHEBI:58223; formula C9H11N2O12P2, charge -3; SMILES O=c1ccn([C@@H]2O[C@H](COP(=O)([O-])OP(=O)([O-])[O-])[C@@H](O)[C@H]2O)c(=O)[nH]1
- H(+) [hydron]: CHEBI:15378; formula H, charge 1; SMILES [H+]
Reaction SMILES (left to right): O=C([O-])CCC/C=C\C/C=C\C/C=C\C/C=C\CCCCCO.O=C1C=CN([C@@H]2O[C@H](COP(=O)([O-])OP(=O)([O-])O[C@H]3O[C@H](C(=O)[O-])[C@@H](O)[C@H](O)[C@H]3O)[C@@H](O)[C@H]2O)C(=O)N1>>O=C([O-])CCC/C=C\C/C=C\C/C=C\C/C=C\CCCCCO[C@@H]1O[C@H](C(=O)[O-])[C@@H](O)[C@H](O)[C@H]1O.O=C1C=CN([C@@H]2O[C@H](COP(=O)([O-])OP(=O)([O-])[O-])[C@@H](O)[C@H]2O)C(=O)N1.[H+]
Status: approved, chemically balanced.

Enzymes curated in Swiss-Prot (7 proteins, 4 organisms):
- Homo sapiens (Human): UGT2B7, UDP-glucuronosyltransferase 2B7 (P16662; physiological direction left-to-right; experimental; PMID:15231852); UGT1A1, UDP-glucuronosyltransferase 1A1 (P22309; physiological direction left-to-right; experimental; PMID:15231852); UGT1A4, UDP-glucuronosyltransferase 1A4 (P22310; physiological direction left-to-right; experimental; PMID:15231852)
- Mus musculus (Mouse): Ugt1a1, UDP-glucuronosyltransferase 1A1 (Q63886; physiological direction left-to-right; by similarity)
- Oryctolagus cuniculus (Rabbit): Ugt1a4, UDP-glucuronosyltransferase 1A4 (Q28612; physiological direction left-to-right; by similarity)
- Rattus norvegicus (Rat): Ugt2b7, UDP-glucuronosyltransferase 2B7 (Q62789; physiological direction left-to-right; by similarity); Ugt1a1, UDP-glucuronosyltransferase 1A1 (Q64550; physiological direction left-to-right; by similarity)

Literature: PMID:15231852
